Caption: (i) LLPS of the PKA regulatory subunit RIα is dynamically regulated by cAMP. Binding of cAMP to RIα induces a conformational change that releases the PKA catalytic (C) subunit from its interaction with the RIα inhibitory sequence (IS), exposing the disordered RIα linker region. (ii) RIα biomolecular condensates play a key role in compartmentalizing cAMP to ensure signaling specificity. RIα condensates dynamically sequester and trap cAMP, lowering cytosolic free cAMP concentrations, while PDEs catalytically degrade excess free cAMP into AMP. Combined, these two processes enable PDEs to establish cAMP-free nanodomains that set the boundaries of cAMP signaling compartments.
Paper: Liquid-liquid phase separation: Orchestrating cell signaling through time and space. Qi Su, et al. Mol Cell. ;81(20):4137-4146. PMC8541918, F6
Pathway figure: LLPS of PKA RIA buffers cAMP and drives pathway compartmentation
